D-Serine as a putative glial neurotransmitter
D-Serine as a putative glial neurotransmitter. ASIF K. MUSTAFA, et al. Neuron Glia Biol. ;1(3):275-281. PMC1403160, F1

The release of glutamate from presynaptic neurons leads to activation of glial AMPA receptors with subsequent receptor phosphorylation by PKCα bound to PICK1 and dissociation of receptor-bound GRIP. The latter then binds to and activates SR, which promotes the formation of D-serine. Additionally, PICK1 might bring PKCα into the vicinity of SR, thus, facilitating its phosphorylation and effecting enzyme activity. The newly synthesized D-serine is stored in vesicles and released into the synapse where glutamate and D-serine co-activate NMDA receptors on postsynaptic neurons. Potentially, D-serine might be degraded by either intracellular DAO or SR following reuptake of the neurotransmitter or it might be dissipated by diffusion from the synaptic cleft.
